Relations of Homo sapiens AGPAT3 in HumanCyc, through Pathway Commons
The pairs below are inferred automatically from reactions and complexes. Any citations are for those, not for the pair itself.

AGPAT3 catalyses a step that follows the step catalysed by AGK; ENPP2 [PMID 14998370].
AGPAT3 catalyses a step that precedes the step catalysed by AACS [PMID 7061490, 9212163, 9461603, 12623130, 12925777, 15367102 and 14 more]; ABHD14B [PMID 31478652]; ACAA1 [PMID 6766863, 11330072]; ACAA2 [PMID 18371312]; ACAT1 [PMID 5725512, 17371050]; ACAT2 [PMID 15733928]; ACLY [PMID 1371749, 9212163, 9461603, 12925777, 15367102, 16495223 and 18 more]; ACSBG1 [PMID 9212163, 9461603, 10954726, 12925777, 12975357, 15367102 and 13 more]; ACSBG2 [PMID 9212163, 9461603, 10954726, 12925777, 12975357, 15367102 and 13 more]; ACSF3 [PMID 21846720]; ACSL1 [PMID 9212163, 9461603, 10548543, 12925777, 15367102, 16495223 and 13 more]; ACSL3 [PMID 9212163, 9461603, 10548543, 11889465, 12525535, 12925777 and 17 more]; ACSL6 [PMID 9212163, 9461603, 10548543, 12925777, 15367102, 15655248 and 14 more]; ACSM1 [PMID 10434065, 11470804]; ACSM3; ACSM4; ACSM5; ACSM6; ACSS1; ACSS2 [PMID 9212163, 9461603, 10843999, 12925777, 15367102, 16495223 and 11 more]; ACSS3; ALDH1B1; ALDH3A1; ALDH3B1; ALDH3B2.
AGPAT3 catalyses a step that precedes the step catalysed by ALDH6A1 [PMID 1527093, 10947204]; BCKDHA [PMID 2365818, 3718468, 9621512]; BCKDHB [PMID 2365818, 3718468, 9621512]; CPT1A [PMID 9691089]; CPT1B [PMID 9344464]; CPT1C; CPT2 [PMID 1528846]; DBT [PMID 2365818, 3718468, 9621512]; DHTKD1 [PMID 23141293]; DLD [PMID 2365818, 3718468, 9621512]; HADHB [PMID 7639525]; SCP2 [PMID 10706581]; SLC27A2 [PMID 9212163, 9461603, 10198260, 10479480, 10749848, 11980911 and 16 more]; SLC27A4 [PMID 15653672]; SLC27A5 [PMID 9212163, 9461603, 10479480, 10749848, 11980911, 12925777 and 13 more].